Drug: Dantrolene sodium (USP)
KEGG drug D02274
Also called: Dantrolene sodium hydrate (JP19); Dantrium (TN); Ryanodex (TN)

## Properties
* Formula: (C14H9N4O5. Na)2. 7H2O
* Exact mass: 798.1681
* Mol weight: 798.58

## Efficacy
* Skeletal muscle relaxant

## Diseases
* Cerebral palsy
* Multiple sclerosis

## Metabolism
* Enzyme: CYP1A1, CYP1A2, CYP3A

## Class
* Musculo-skeletal system agent
* DG02029  Muscle relaxant
* Metabolizing enzyme substrate
* DG01891  CYP1A1 substrate
* DG01892  CYP1A2 substrate
* DG01633  CYP3A/CYP3A4 substrate

## Classification
* Anatomical Therapeutic Chemical (ATC) classification > M MUSCULO-SKELETAL SYSTEM > M03 MUSCLE RELAXANTS > M03C MUSCLE RELAXANTS, DIRECTLY ACTING AGENTS > M03CA Dantrolene and derivatives > M03CA01 Dantrolene
* USP drug classification > Antispasticity Agents > Dantrolene
* Therapeutic category of drugs in Japan > 1  Agents affecting nervous system and sensory organs > 12  Agents affecting peripheral nervous system > 122  Skeletal muscle relaxants > 1229  Others
* Drug groups > Musculo-skeletal system agent > DG02029  Muscle relaxant > DG00778  Dantrolene
* Drug groups > Metabolizing enzyme substrate > DG01891  CYP1A1 substrate > DG00778  Dantrolene
* Drug groups > Metabolizing enzyme substrate > DG01892  CYP1A2 substrate > DG00778  Dantrolene
* Drug groups > Metabolizing enzyme substrate > DG01633  CYP3A/CYP3A4 substrate > DG00778  Dantrolene
* Drugs listed in the Japanese Pharmacopoeia > Chemicals
* New drug approvals in Europe [br08329.html] > European public assessment reports (EPAR) authorised medicine
* New drug approvals in the USA, Europe and Japan [br08328.html] > Approval dates by FDA, EMA and PMDA
* Drug metabolizing enzymes and transporters [br08309.html] > Drug metabolizing enzymes

## Comment
* Therapeutic category: 1229
* ATC code: M03CA01
* Chemical structure group: DG00778
* Product (DG00778): D02274<JP/US>

## Cross-references
* CAS: 24868-20-0
* PubChem: 7849333
* ChEBI: 184644
* LigandBox: D02274
